Kif16b (MGI:MGI:1098240)
GO-CAM causal activity model. Organism: Mus musculus.

Annotated activities:
- Kif16b acts causally upstream of or within cellular response to type II interferon [direct assay: PMID 19144319]
Other statements:
- Kif16b (located in phagocytic vesicle) [direct assay: PMID 19144319]